Compound: 3'-O-Methylbatatasin III
KEGG compound C10271

Properties:
- Formula: C16H18O3
- Exact mass: 258.1256
- Mol weight: 258.31

Classification:
- Lipids > PK  Polyketides > PK13 Aromatic polyketides > PK1309 Diphenyl ethers, biphenyls, dibenzyls and stilbenes
- Phytochemical compounds > Shikimate / acetate-malonate pathway derived compounds > Stilbenoids > Bibenzyls

Cross-references:
- CAS: 101330-69-2
- PubChem: 12457
- LIPIDMAPS: LMPK13090040
- KNApSAcK: C00002891
- NIKKAJI: J721.456A
